Relations of Homo sapiens ACSS1 in Recon X, through Pathway Commons
Pathway Commons derived these pairs by rule from the database's reactions. Any PMIDs belong to those reactions, and may not test the pair.

ACSS1 catalyses a step that follows the step catalysed by ABAT [PMID 1286669, 2211729, 7721088, 10407778, 15304357]; ACAA2 [PMID 4326157, 4721607, 7649996, 7775433, 7923814, 8241273 and 12 more]; ACAT1 [PMID 676035, 4326157, 11150295, 16788062, 17371050, 17762044 and 2 more]; ACO1 [PMID 1286669, 2211729, 8087205]; ACO2 [PMID 1286669, 2211729, 8087205]; ACOT2 [PMID 4326157, 9153233, 10092594, 10578051, 10817395, 10944470 and 13 more]; ACOT7 [PMID 4326157, 9153233, 10092594, 10578051, 10817395, 10944470 and 6 more]; ACSL1 [PMID 4326157, 9784915, 10479480, 10675551, 11150295, 11707336]; ACSL3 [PMID 4326157, 9784915, 10479480, 10675551, 11150295, 11707336]; ACSL4 [PMID 4326157, 9784915, 10479480, 10675551, 11150295, 11707336]; ACSL5 [PMID 4326157, 9784915, 10479480, 10675551, 11150295, 11707336]; ADH1A [PMID 4326157, 11150295]; ADH1B [PMID 4326157, 11150295]; ADH1C [PMID 4326157, 11150295]; ADH4 [PMID 4326157, 11150295]; ADH5 [PMID 4326157, 11150295]; ADH6 [PMID 4326157, 11150295]; ADH7 [PMID 4326157, 11150295]; AK5 [PMID 7061426, 7150652, 8717435, 10215863, 16906315]; ALAS1 [PMID 1939222, 2095458, 2263504, 4326157, 11150295, 16121195 and 2 more]; ALAS2 [PMID 1939222, 2095458, 2263504, 4326157, 11150295, 16121195 and 2 more]; ALDH18A1 [PMID 1286669, 2211729, 10037775]; ALDH1B1 [PMID 18196, 4065146, 4326157, 10631996, 11150295, 16788062 and 6 more]; ALDH2 [PMID 18196, 4065146, 4326157, 10631996, 11150295, 16788062 and 6 more]; ALDH4A1 [PMID 454616, 1286669, 2088925, 2211729, 8621661, 9700195 and 1 more].
ACSS1 catalyses a step that follows the step catalysed by AOX1 [PMID 131802, 1810251, 7061426, 7150652, 8717435, 16906315]; BCAT2 [PMID 1286669, 2211729, 6933702, 9165094]; BCKDHB [PMID 2699399, 4326157, 9665099, 11150295]; CMPK1 [PMID 7061426, 7150652, 8717435, 10462544, 11912132, 16906315]; CPT2 [PMID 1528846, 4326157, 11150295]; CRAT [PMID 3759988, 4326157, 11150295, 11257506, 12526798]; CS [PMID 4326157, 6824331, 9792662, 9809442, 9933076, 11150295 and 6 more]; CYP17A1 [PMID 4326157, 7578007, 10049998, 11150295, 17386955]; CYP4F8 [PMID 4140137, 4190298, 10405341]; ECHS1 [PMID 4326157, 8188708, 11150295, 11580916]; ENPP1 [PMID 1121274, 1679347, 3194209, 4326157, 6378901, 8241273 and 1 more]; ENTPD1 [PMID 4326157, 7592562, 11150295, 11923312, 11994049, 13163064 and 1 more]; ENTPD3 [PMID 4326157, 7592562, 11150295, 11923312, 11994049, 13163064 and 1 more]; ENTPD8 [PMID 4326157, 7592562, 11150295, 11923312, 11994049, 13163064 and 1 more]; ESD [PMID 4140137, 4190298, 4436331, 8460164]; GCAT [PMID 2263504, 4326157, 10712613, 11150295]; GLUD2 [PMID 1286669, 2211729, 3368458, 12324473]; GLYAT [PMID 657530, 931988, 3705620, 3707752, 4326157, 7802672 and 6 more]; GMPS [PMID 1924964, 2009071, 2884217, 7341659, 10843999, 11150295]; GOT2 [PMID 754189, 1286669, 1973834, 2211729, 3346220, 6930651 and 2 more]; HADH [PMID 4140137, 4190298, 10727395]; HADHB [PMID 4326157, 7649996, 7775433, 7923814, 9469587, 9568246 and 11 more]; HMGCS2 [PMID 4326157, 7893153, 11150295, 11479731, 16788062, 17762044]; HSD17B10 [PMID 4140137, 4190298, 10727395]; HSD17B4 [PMID 4140137, 4190298, 10727395].
ACSS1 catalyses a step that follows the step catalysed by KYNU [PMID 4140137, 4190298, 9180257]; MCAT [PMID 4326157, 11150295, 12882974, 16788062, 17762044]; MCCC1 [PMID 4326157, 7059658, 11150295]; MCCC2 [PMID 4326157, 7059658, 11150295]; MTHFD1 [PMID 4140137, 4190298]; NAGS [PMID 4326157, 7126172, 8898873, 11150295, 12459178, 12594532 and 3 more]; NME1 [PMID 7061426, 7150652, 8717435, 16906315]; NME2 [PMID 7061426, 7150652, 8717435, 16906315]; NME3 [PMID 7061426, 7150652, 8717435, 16906315]; NME6 [PMID 7061426, 7150652, 8717435, 16906315]; OAT [PMID 1286669, 2211729, 9514741]; PANK1 [PMID 1121274, 1679347, 3194209, 4326157, 6378901, 8241273 and 1 more]; PANK2 [PMID 1121274, 1679347, 3194209, 4326157, 6378901, 8241273 and 1 more]; PANK3 [PMID 1121274, 1679347, 3194209, 4326157, 6378901, 8241273 and 1 more]; PANK4 [PMID 1121274, 1679347, 3194209, 4326157, 6378901, 8241273 and 1 more]; SCD [PMID 4326157, 8076640, 9620315, 11150295]; SCD5 [PMID 4326157, 8076640, 9620315, 11150295]; SCP2 [PMID 4326157, 10706581, 11150295]; SDS [PMID 34392, 4326157, 6151837, 7696329, 11150295, 11322891 and 2 more]; SLC25A12 [PMID 1286669, 2211729, 14598172]; SLC25A13 [PMID 1286669, 2211729, 14598172]; SLC25A16 [PMID 4326157, 11150295, 11158296, 14598172, 16788062, 17242360 and 2 more]; SLC25A18 [PMID 1286669, 2211729, 14598172]; SLC25A22 [PMID 1286669, 2211729, 14598172]; SLC2A11 [PMID 1634504, 1695905, 1701966, 2182619, 3399500, 7061426 and 13 more].
ACSS1 catalyses a step that follows the step catalysed by SLC2A2 [PMID 1634504, 1695905, 1701966, 2182619, 3399500, 7061426 and 13 more]; SLC2A5 [PMID 1634504, 1695905, 1701966, 2182619, 3399500, 7061426 and 13 more]; SLC2A7 [PMID 1634504, 1695905, 1701966, 2182619, 3399500, 7061426 and 13 more]; SLC2A8 [PMID 1634504, 1695905, 1701966, 2182619, 3399500, 7061426 and 13 more]; SLC5A9 [PMID 7061426, 7150652, 8717435, 12748858, 15607332, 16906315]; SLC7A9 [PMID 4140137, 4190298, 12739169]; SORD [PMID 7061426, 7150652, 8717435, 14965227, 16906315]; SPR [PMID 1735445, 1988962, 2355017, 4326157, 6361812, 7892212 and 1 more]; SUCLA2 [PMID 4326157, 9765290, 9765291, 10727444, 11150295, 13181903 and 6 more]; SUCLG1 [PMID 4326157, 9765290, 9765291, 10727444, 11150295, 13181903 and 7 more]; SUCLG2 [PMID 4326157, 9765290, 9765291, 10727444, 11150295, 13181903 and 6 more]; TAT [PMID 1286669, 1973834, 2211729]; TUBA8 [PMID 4140137, 4190298, 4326157, 8188708, 10727395, 11150295 and 1 more].
ACSS1 catalyses a step that precedes the step catalysed by ABAT [PMID 1286669, 2211729, 7721088, 10407778, 15304357]; ACAA1 [PMID 3597357, 4062874, 10502673, 11150295]; ACAA2 [PMID 3597357, 4062874, 4326157, 4721607, 7649996, 7775433 and 15 more]; ACACB [PMID 4326157, 10677481, 11150295, 20952656]; ACAD10 [PMID 2565344, 3035565, 7698750, 8276399, 11150295, 12359132 and 2 more]; ACAD11 [PMID 2565344, 3035565, 7698750, 8276399, 11150295, 12359132 and 2 more]; ACAD8 [PMID 2565344, 3035565, 7061426, 7150652, 7698750, 8276399 and 7 more]; ACAD9 [PMID 2565344, 3035565, 7061426, 7150652, 7698750, 8276399 and 7 more]; ACADL [PMID 7061426, 7150652, 8717435, 11768308, 16906315]; ACADM [PMID 2565344, 3035565, 7061426, 7150652, 7698750, 8276399 and 7 more]; ACADS [PMID 2565344, 3035565, 7698750, 8276399, 11150295, 12359132 and 2 more]; ACADSB [PMID 2565344, 3035565, 7698750, 8276399, 11150295, 12359132 and 2 more]; ACADVL [PMID 7061426, 7150652, 8717435, 11768308, 16906315]; ACAT1 [PMID 676035, 4326157, 11150295, 16788062, 17371050, 17762044 and 2 more]; ACO1 [PMID 1286669, 2211729, 8087205]; ACO2 [PMID 1286669, 2211729, 8087205]; ACOX1 [PMID 7061426, 7150652, 8717435, 11768308, 16906315]; ACOX3 [PMID 7061426, 7150652, 8717435, 11768308, 16906315]; ACSL1 [PMID 4326157, 9784915, 10479480, 10675551, 11150295, 11707336]; ACSL3 [PMID 4326157, 9784915, 10479480, 10675551, 11150295, 11707336]; ACSL4 [PMID 4326157, 9784915, 10479480, 10675551, 11150295, 11707336]; ACSL5 [PMID 4326157, 9784915, 10479480, 10675551, 11150295, 11707336]; ADH1A [PMID 4326157, 11150295]; ADH1B [PMID 4326157, 11150295]; ADH1C [PMID 4326157, 11150295].
ACSS1 catalyses a step that precedes the step catalysed by ADH4 [PMID 4326157, 11150295]; ADH5 [PMID 4326157, 11150295]; ADH6 [PMID 4326157, 11150295]; ADH7 [PMID 4326157, 11150295]; AK2 [PMID 195572, 4326157, 8843353, 9434148, 11150295, 11485571]; AK3 [PMID 218813, 4326157, 11150295, 11485571, 16788062, 17762044]; AK5 [PMID 7061426, 7150652, 8717435, 10215863, 16906315]; ALDH18A1 [PMID 1286669, 2211729, 10037775]; ALDH1L1 [PMID 4140137, 4190298]; ALDH4A1 [PMID 454616, 1286669, 2088925, 2211729, 15663181]; ALDH5A1 [PMID 4276999, 7061426, 7150652, 8717435, 11945275, 16906315]; AOX1 [PMID 131802, 1810251, 7061426, 7150652, 8717435, 16906315]; BCAT2 [PMID 1286669, 2211729, 6933702, 9165094]; CMPK1 [PMID 7061426, 7150652, 8717435, 10462544, 11912132, 16906315]; CPS1 [PMID 1550832, 4326157, 11150295]; CRAT [PMID 3759988, 4326157, 11150295, 11257506, 12526798]; CS [PMID 4326157, 6824331, 9792662, 9809442, 9933076, 11150295 and 6 more]; ENPP1 [PMID 1121274, 1679347, 3194209, 4326157, 6378901, 8241273 and 1 more]; ESD [PMID 4140137, 4190298, 4436331, 8460164]; FPGS [PMID 1286669, 2211729, 10777604]; GCAT [PMID 4326157, 10712613, 11150295]; GFPT1 [PMID 1460020, 7061426, 7150652, 8717435, 10198162, 11842094 and 1 more]; GFPT2 [PMID 1460020, 7061426, 7150652, 8717435, 10198162, 11842094 and 1 more]; GLUD2 [PMID 1286669, 2211729, 3368458, 12324473]; GOT2 [PMID 754189, 1286669, 1973834, 2211729, 3346220, 6930651 and 1 more].
ACSS1 catalyses a step that precedes the step catalysed by GPI [PMID 2241164, 7061426, 7150652, 8530082, 8717435, 16906315 and 1 more]; HADH [PMID 4140137, 4190298, 10727395]; HADHB [PMID 3597357, 4062874, 4326157, 7649996, 7775433, 7923814 and 11 more]; HMGCS2 [PMID 4326157, 7893153, 11150295, 11479731, 16788062, 17762044]; HSD17B10 [PMID 4140137, 4190298, 10727395]; HSD17B4 [PMID 4140137, 4190298, 10727395]; KIAA0319 [PMID 4276999, 7061426, 7150652, 8717435, 11945275, 16906315]; MPI [PMID 7061426, 7150652, 8717435, 16906315]; MTHFD1 [PMID 4140137, 4190298]; MYO5B [PMID 3597357, 4062874, 10502673, 11150295]; NAGS [PMID 1286669, 2211729, 4326157, 7126172, 8898873, 11150295 and 5 more]; NME1 [PMID 7061426, 7150652, 8717435, 16906315]; NME2 [PMID 7061426, 7150652, 8717435, 16906315]; NME3 [PMID 7061426, 7150652, 8717435, 16906315]; NME6 [PMID 7061426, 7150652, 8717435, 16906315]; OAT [PMID 1286669, 2211729, 9514741]; PANK1 [PMID 1121274, 1679347, 3194209, 4326157, 6378901, 8241273 and 1 more]; PANK2 [PMID 1121274, 1679347, 3194209, 4326157, 6378901, 8241273 and 1 more]; PANK3 [PMID 1121274, 1679347, 3194209, 4326157, 6378901, 8241273 and 1 more]; PANK4 [PMID 1121274, 1679347, 3194209, 4326157, 6378901, 8241273 and 1 more]; PCCA [PMID 3460076, 8188292, 11150295]; PCCB [PMID 3460076, 8188292, 11150295]; PFKFB1 [PMID 7061426, 7150652, 8717435, 16906315]; PFKFB2 [PMID 7061426, 7150652, 8717435, 16906315]; PFKFB3 [PMID 7061426, 7150652, 8717435, 16906315].
ACSS1 catalyses a step that precedes the step catalysed by PFKFB4 [PMID 7061426, 7150652, 8717435, 16906315]; PFKL [PMID 7061426, 7150652, 8717435, 16906315]; PFKM [PMID 7061426, 7150652, 8717435, 16906315]; PFKP [PMID 7061426, 7150652, 8717435, 16906315]; SCP2 [PMID 10706581, 11150295]; SLC25A12 [PMID 1286669, 2211729, 14598172]; SLC25A13 [PMID 1286669, 2211729, 14598172]; SLC25A18 [PMID 1286669, 2211729, 14598172]; SLC25A19 [PMID 7061426, 7150652, 8717435, 11226231, 16906315]; SLC25A22 [PMID 1286669, 2211729, 14598172]; SLC26A4 [PMID 4140137, 4190298, 12759755]; SLC7A9 [PMID 4140137, 4190298, 12739169]; TALDO1 [PMID 7061426, 7150652, 8717435, 16906315]; TAT [PMID 1286669, 1973834, 2211729]; TKT [PMID 7061426, 7150652, 8717435, 16906315]; TKTL2 [PMID 7061426, 7150652, 8717435, 16906315]; TUBA8 [PMID 4140137, 4190298, 10727395].
ACSS1 controls consumption of D-fructose [PMID 7061426, 7150652, 8717435, 16906315]; ITP(3-) [PMID 7061426, 7150652, 8717435, 16906315]; L-glutamate(1-) [PMID 1286669, 2211729]; L-glutamic 5-semialdehyde [PMID 1286669, 2211729]; N-formylanthranilate [PMID 4140137, 4190298]; UDP-N-acetyl-alpha-D-glucosamine(2-) [PMID 3740419, 4337336, 5063602, 5417402, 9305887, 9305888 and 2 more]; acetate [PMID 4326157, 11150295, 16788062, 17762044]; anthranilate [PMID 4140137, 4190298]; coenzyme A(4-) [PMID 4326157, 11150295, 16788062, 17762044]; dATP(4-) [PMID 7061426, 7150652, 8717435, 16906315]; dihydroxyacetone [PMID 1730777, 3042787]; formate [PMID 4140137, 4190298]; glycerone phosphate(2-) [PMID 1730777, 3042787]; propionate [PMID 11150295].
ACSS1 controls production of D-fructose 6-phosphate(2-) [PMID 7061426, 7150652, 8717435, 16906315]; IDP(3-) [PMID 7061426, 7150652, 8717435, 16906315]; L-glutamate(1-) [PMID 1286669, 2211729]; L-glutamic 5-semialdehyde [PMID 1286669, 2211729]; N-formylanthranilate [PMID 4140137, 4190298]; UDP(3-) [PMID 3740419, 4337336, 5063602, 5417402, 9305887, 9305888 and 2 more]; acetyl-CoA(4-) [PMID 4326157, 11150295, 16788062, 17762044]; adenosine 5'-monophosphate [PMID 4326157, 11150295]; aldehydo-N-acetyl-D-mannosamine [PMID 3740419, 4337336, 5063602, 5417402, 9305887, 9305888 and 2 more]; anthranilate [PMID 4140137, 4190298]; dADP(3-) [PMID 7061426, 7150652, 8717435, 16906315]; dihydroxyacetone [PMID 1730777, 3042787]; formate [PMID 4140137, 4190298]; glycerone phosphate(2-) [PMID 1730777, 3042787]; propionyl-CoA(4-) [PMID 11150295].